Curated chemical-gene interactions, Comparative Toxicogenomics Database
Organism: Cavia

Effects on cell and tissue processes:
- the compound inhibits the reaction [Celecoxib results in increased apoptotic process], in Gastric Mucosa, Cells, Cultured (PMID 16187199)

Compound: 1-(4-chlorobenzoyl)-5-methoxy-2-1H-indole-3-acetic acid 3-(nitrooxymethyl)phenyl ester (MeSH C420084)
